Text mining of the figure suggests these Homo sapiens genes: SMO, GPX4, SLC7A11, OIP5-AS1, UBE2Z, MSC

Caption: Mechanisms of miRNA-Mediated Regulation of Ferroptosis in Spinal Cord Injury. In direct miRNA regulation, miR-672-3p suppresses ferroptosis suppressor protein 1 (FSP1), thereby promoting ferroptosis. Silencing miR-6315 relieves repression of Smoothened (Smo) and is associated with restoration of solute carrier family 7 member 11 (SLC7A11), glutathione (GSH), and glutathione peroxidase 4 (GPX4), thereby attenuating ferroptosis. OIP5-AS1 suppresses miR-128-3p, resulting in activation of the nuclear factor erythroid 2-related factor 2 (Nrf2)/GPX4 axis and inhibition of ferroptosis. In exosome-delivered non-coding RNA (ncRNA) regulation, bone marrow mesenchymal stem cell (BMSC)-derived exosomal miR-219-5p inhibits ubiquitin-conjugating enzyme E2 Z (UBE2Z) and activates the Nrf2-associated anti-ferroptotic pathway. Mesenchymal stem cell (MSC)-derived exosomal lncGm36569 suppresses miR-5627-5p, thereby increasing FSP1 and inhibiting ferroptosis. Hypoxia-preconditioned adipose-derived stem cell (ADSC)-derived exosomes carrying circ-Wdfy3 suppress miR-423-3p, resulting in increased GPX4 expression and reduced ferroptotic injury. Collectively, these findings support ncRNA-mediated ferroptosis regulation as a potential therapeutic axis in spinal cord injury. Arrows indicate positive regulation or increase, whereas blunt-ended lines indicate inhibition or decrease. Created in BioRender. Wang, C. (2026) https://BioRender.com/u97cgan, accessed on 25 April 2026
Paper: miRNA-Mediated Regulation of Ferroptosis in Neurological Disorders: Mechanisms and Therapeutic Implications. Chenyu Wang, et al. Int J Mol Sci. 2026 May;27(9). PMC13163336, F4
Pathway figure: MiRNA-Mediated Regulation of Ferroptosis in Spinal Cord Injury
